DYRK1B-HAN11 complex
Organism: Oryctolagus cuniculus
Source: CORUM 5.0

Subunits:
1. DCAF7
2. DYRK1B